A KEGG ortholog group

Functional classification:
  KEGG Orthology (KO) > Not Included in Pathway or Brite > Unclassified: metabolism > Enzymes with EC numbers
  Enzymes > 1. Oxidoreductases > 1.1  Acting on the CH-OH group of donors > 1.1.1  With NAD+ or NADP+ as acceptor > 1.1.1.91  this ortholog

The ortholog described above: aryl-alcohol dehydrogenase (NADP+)
KEGG ortholog K05882
EC: 1.1.1.91

Cross-references:
  GO: 0047681
